dpm2 (ZFIN:ZDB-GENE-030131-9093)
GO-CAM causal activity model. Organism: Danio rerio.

Annotated activities:
- dpm2 acts causally upstream of or within muscle structure development [mutant phenotype: PMID 27291147]